# SMC5-SMC6 SUMO ligase complex, qjt variant
Organism: Drosophila melanogaster
Complex Portal accession: CPX-2651
Also called: Smc5/Smc6/MAGE complex

SUMO ligase complex with a role in homologous recombination (HR) and replication. Required for chromosome segregation at repetitive sequences. Localizes to repetitive elements such as the rDNA and telomeres where is is thought to promote and resolve HR-dependent intermediates using ATP-hydrolysis to symmetrically reel DNA into loops. Also required for telomere maintenance during replication and telomere elongation and for SUMOylating components of the replisome, such as MCM2 (P49735) and the POLE2 (Q9VRQ7) subunit of the DNA polymerase epsilon complex (CPX-2422), which is important for replication fork progression in the presence of DNA-damaging agents.

Gene Ontology: Smc5-Smc6 complex (GO:0030915); SUMO transferase activity (GO:0019789); double-strand break repair via homologous recombination (GO:0000724); chromatin looping (GO:0140588)

Components:
- SMC5 (UniProt Q8IPT2)
- MAGE (UniProt Q9I7L4)
- SMC6 (UniProt Q9VCB8)
- Nse4 (UniProt Q9VKV4)
- Nse1 (Non-structural maintenance of chromosomes element 1 homolog, UniProt Q9VMA0)
- qjt (UniProt Q9VVH7)

Comment: PSI-XML 2.5 interaction id 5118
EC: 2.3.2.27
Evidence: biological system reconstruction evidence based on inference from background scientific knowledge used in manual assertion (ECO:0005547)
References: PMID 22855829, PMID 27673416, PMID 23555814